Regulon: LexA regulon
Organism: Lactobacillus reuteri JCM 1112
Source: RegPrecise 3
Regulator type: Transcription factor
Regulation mode: repressor
Size: 10 genes in 6 operons
Method: comparative genomics reconstruction; positions are relative to the first gene's start codon
Biological process: SOS response
Effector: DNA damage
Regulator family: LexA
Regulator locus tag: LAR_0650
Regulog: LexA - Lactobacillaceae

Regulated operons:
- uvrB-uvrA. Site: ACGAATACATGTTTGG at -132 (score 4.4). Genes: uvrB (LAR_0372): Excinuclease ABC, subunit B; uvrA (LAR_0373): Excinuclease ABC, subunit A.
- lexA. Site: GCGAACGTACGTTTGA at -71 (score 5.2). Genes: lexA (LAR_0650): SOS-response regulator and protease LexA, LexA family (EC 3.4.21.88).
- recA. Site: ACGAACTTTTGTTCAC at -89 (score 4.3). Genes: recA (LAR_0509): DNA recombinase A.
- parE-parC. Site: TCGAACATACGTTTAG at -45 (score 4.6). Genes: parE (LAR_0752): Topoisomerase IV subunit B (EC 5.99.1.-); parC (LAR_0753): Topoisomerase IV subunit A (EC 5.99.1.-).
- addB-addA. Site: AAGAATATATGTTCGT at -67 (score 4.8). Genes: addB (LAR_0047): ATP-dependent nuclease, subunit B; addA (LAR_0048): ATP-dependent nuclease, subunit A.
- umuC-lp_3022. Site: TTGAACATATGTTTGA at -59 (score 4.8). Genes: umuC (LAR_1238): UV-damage repair protein; lp_3022 (LAR_1237): Conserved hypothetical protein.
